Relations of Homo sapiens IGLV3-19 in Comparative Toxicogenomics Database, through Pathway Commons

IGLV3-19 is affected by S-(1,2-dichlorovinyl)-L-cysteine [PMID 35811015]; perfluorooctanoic acid [PMID 36326898].